Reaction catalysed:
- 4-hydroxybenzoate + NADPH + O2 + H(+) = 3,4-dihydroxybenzoate + NADP(+) + H2O
Rhea reactions: 4-hydroxybenzoate + NADPH + O2 + H(+) = 3,4-dihydroxybenzoate + NADP(+) + H2O (RHEA:19477)
Cofactors recorded on its proteins: FAD (5)
Pathways recorded on its proteins:
- Aromatic compound metabolism; benzoate degradation via hydroxylation; 3,4-dihydroxybenzoate from benzoate (5)

Swiss-Prot proteins (5 in 5 organisms):
- Acinetobacter baylyi (strain ATCC 33305 / BD413 / ADP1): pobA (Q03298)
- Pseudomonas aeruginosa (strain ATCC 15692 / DSM 22644 / CIP 104116 / JCM 14847 / LMG 12228 / 1C / PRS 101 / PAO1): pobA (P20586)
- Pseudomonas fluorescens: pobA (P00438)
- Pseudomonas putida (strain ATCC 47054 / DSM 6125 / CFBP 8728 / NCIMB 11950 / KT2440): pobA (Q88H28)
- Rhodococcus jostii (strain RHA1): pobA (C0HMM2)

This is EC 1.14.13.2, 4-hydroxybenzoate 3-monooxygenase.
Other names: para-hydroxybenzoate hydroxylase; p-hydroxybenzoate hydroxylase; p-hydroxybenzoic acid hydroxylase
Class: Oxidoreductases (EC 1.-.-.-) > Acting on paired donors, with incorporation or reduction of molecular oxygen. The oxygen incorporated need not be derived from O2 (EC 1.14.-.-) > With NADH or NADPH as one donor, and incorporation of one atom of oxygen (EC 1.14.13.-)
Comments:
- Most enzymes from Pseudomonas are highly specific for NAD(P)H (cf. EC 1.14.13.33).
